enabled by SFP1 Scer
Organism: Saccharomyces cerevisiae S288C
Type: Gene Ontology causal activity model

Activities:
1. DNA-binding transcription factor activity, RNA polymerase II-specific, enabled by SFP1 [PMID 15353587]
   part of: positive regulation of ribosomal protein gene transcription by RNA polymerase II [PMID 15353587]

Gene products: SFP1